Pathogenesis of AAV and the inhibition of the binding of biological agents
New Insights Into Novel Therapeutic Targets in ANCA-Associated Vasculitis. Yuji Nozaki. Front Immunol. 2021;12:631055. PMC8047311, F2

The pathogenesis of AAV and the inhibition of the binding of biological agents. The mechanism of the onset of AAV in the immune and complement systems in various cell types is illustrated. T cells: Etanercept, adalimumab, and infliximab as TNF-α inhibitors and alemtuzumab as an anti-CD52 inhibitor have been used for the treatment of AAV because they block the cytokine signaling pathway. By containing CTLA4, abatacept blocks the engagement of CD28 on the surface of T cells by B7.1 (CD80) or B7.2 (CD86) on the surface of APCs or B cells with its ligand, thereby inhibiting T-cell activation. B cells: B cells also act as APCs for T lymphocytes, and they produce pro-inflammatory cytokines that are useful for T-cell hyperactivity and neutrophil priming. Immunotherapies targeting B cells (depletion of B cells with rituximab and blockade of BLyS by belimumab) reduce the recruitment of these effector cells at the site of immune complex deposition, thereby reducing inflammation and tissue damage. Eosinophils: IL-5 is produced by Th2 cells and induces differentiation and maturation of human eosinophils. By neutralizing IL-5, mepolizumab inhibits the IL-5 signaling pathway and may be a therapeutic option for patients with EGPA. Complement system: Eculizumab and avacopan bind C5 and C5aR with picomolar affinity and inhibit the enzymatic activation by C5 convertases. Others: The binding of ANCA to these autoantigens activates neutrophils attached to the vascular endothelium. Degranulation of neutrophils releases ROS and NETs that damage the vascular endothelium. AAV, ANCA-associated vasculitis; ANCA, antineutrophil cytoplasmic antibody; APCs, antigen-presenting cells; BAFF, B-cell activating factor inhibitor; BLys, B-lymphocyte stimulator; NETs, neutrophil extracellular traps; ROS, reactive oxygen species; EGPA, eosinophilic granulomatosis with polyangiitis; IL, interleukin; MPO, myeloperoxidase; PR3, proteinase 3; TNF, tumor necrosis factor.

Automatic matches of the figure's words to Homo sapiens gene names (unchecked): C3, CD80, CD86, CD28, CDS2, C5, MPO, TNF
Automatic matches of the figure's words to Mus musculus gene names (unchecked): C3, Cd80, Cd86, Cd28, Cds2, Mpo, Tnf
